(Gal)4 (GalNAc)1 (Glc)1 (GlcNAc)1 (LFuc)1 (Cer)1
KEGG glycan G04811

Properties
Mass: 1363.2 (Cer)
Composition: (Gal)4 (GalNAc)1 (Glc)1 (GlcNAc)1 (LFuc)1 (Cer)1

Cross-references
CCSD
GlyTouCan: G68867HM
JCGGDB: JCGG-STR024513
